Thymidylate synthase (thyA, PA0342); also called TS, TSase

Organism: Pseudomonas aeruginosa PAO1
Location: Cytoplasm
General function: Involved in thymidylate synthase activity
Specific function: Provides the sole de novo source of dTMP for DNA biosynthesis. This protein also binds to its mRNA thus repressing its own translation

Reactions:
Dihydrofolic acid + 5-Thymidylic acid => 5,10-Methylene-THF + dUMP
dUMP + 5,10-methenyltetrahydrofolate mono-L-glutamate => Dihydrofolic acid + 5-Thymidylic acid

Metabolites:
5,10-Methylene-THF; 5-Thymidylic acid; Dihydrofolic acid; dUMP

Gene Ontology:
Function: 5,10-methylenetetrahydrofolate-dependent methyltransferase activity; catalytic activity; methyltransferase activity; thymidylate synthase activity; transferase activity; transferase activity, transferring one-carbon groups
Process: cellular nitrogen compound metabolic process; dTMP biosynthetic process; metabolic process; nitrogen compound metabolic process; nucleobase, nucleoside and nucleotide metabolic process; nucleobase, nucleoside, nucleotide and nucleic acid metabolic process; nucleoside phosphate metabolic process; nucleotide metabolic process; pyrimidine deoxyribonucleoside monophosphate biosynthetic process; pyrimidine nucleoside monophosphate biosynthetic process; pyrimidine nucleotide biosynthetic process; pyrimidine nucleotide metabolic process